Disease: Diffuse large B-cell lymphoma, not otherwise specified
KEGG disease H02434
Category: Cancer

Diffuse large B-cell lymphoma, not otherwise specified (DLBCL, NOS) is the most common type of DLBCL. DLBCL accounts for 30-40% of all non-Hodgkin lymphomas (NHL), making it the most prevalent form of NHL. DLBCL can occur as primary disease or through histologic transformation from other low-grade B-cell lymphoma, and is a clinically and genetically heterogeneous disease. The cell-of-origin (COO) determination based on gene expression profiling (GEP) subdivides most DLBCL, NOS patients into two main categories, namely germinal center B-cell-like (GCB) and activated B-cell-like (ABC) DLBCL. GCB subtype is characterized by frequent mutations in involved histone methylation or acetylation (EZH2, EP300), B-cell homing (GNA13, GNAI2), PI3K pathway signalling (PTEN), and apoptotic pathway (BCL2). In contrast, ABC subtype is driven by frequent mutations in the B cell receptor and NFKB pathways (CARD11, CD79a/CD79b, TNFAIP3 and MYD88).

Genes:
* EZH2 (mutation) (enhancer of zeste 2 polycomb repressive complex 2 subunit)
* CREBBP (mutation/deletion) (CREB binding lysine acetyltransferase)
* EP300 (mutation/deletion) (EP300 lysine acetyltransferase)
* GNA13 (mutation) (G protein subunit alpha 13)
* GNAI2 (mutation) (G protein subunit alpha 12)
* TNFRSF14 (mutation) (TNF receptor superfamily member 14)
* BCL6 (mutation) (BCL6 transcription repressor)
* MYC (chromosomal translocation) (MYC proto-oncogene, bHLH transcription factor)
* PTEN (deletion) (phosphatase and tensin homolog)
* BCL2 (chromosomal translocation / mutation) (BCL2 apoptosis regulator)
* CARD11 (mutation) (caspase recruitment domain family member 11)
* CD79A (mutation) (CD79a molecule)
* CD79B (mutation) (CD79b molecule)
* TNFAIP3 (mutation/deletion) (TNF alpha induced protein 3)
* MYD88 (mutation) (MYD88 innate immune signal transduction adaptor)
* CDKN2A (deletion) (cyclin dependent kinase inhibitor 2A)
* CDKN2B (deletion) (cyclin dependent kinase inhibitor 2B)
* PRDM1 (mutation/deletion) (PR/SET domain 1)
* MLL2 (mutation) (lysine methyltransferase 2D)
* MLL3 (mutation) (lysine methyltransferase 2C)
* B2M (mutation/deletion) (beta-2-microglobulin)
* CD58 (mutation/deletion) (CD58 molecule)
* TP53 (mutation) (tumor protein p53)
* MEF2B (mutation) (myocyte enhancer factor 2B)
* FOXO1 (mutation) (forkhead box O1)

Drugs:
* Rituximab and hyaluronidase
* Pembrolizumab
* Tafasitamab (CD19-directed)
* Polatuzumab vedotin
* Loncastuximab tesirine
* Epcoritamab
* Glofitamab
* Lisocabtagene maraleucel

Parent group:
* Non-Hodgkin lymphoma

Classification:
* Human diseases in ICD-11 classification > 02 Neoplasms > Neoplasms of haematopoietic or lymphoid tissues > Mature B-cell neoplasms > 2A81  Diffuse large B-cell lymphomas

Cross-references:
* ICD-11: 2A81.Z
* MeSH: D016403

References:
* Li S et al. Diffuse large B-cell lymphoma. Pathology 50:74-87 (2018) doi:10.1016/j.pathol.2017.09.006
* Chiappella A et al. Are We Ready to Treat Diffuse Large B-cell and High-Grade Lymphoma According to Major Genetic Subtypes? Hemasphere 3:e284 (2019) doi:10.1097/HS9.0000000000000284
* Ennishi D et al. Toward a New Molecular Taxonomy of Diffuse Large B-cell Lymphoma. Cancer Discov 2159-8290.CD-20-0174 (2020) doi:10.1158/2159-8290.CD-20-0174
* Ohmachi K. JSH practical guidelines for hematological malignancies, 2018: II. Lymphoma-5-diffuse large B-cell lymphoma, not otherwise specified (DLBCL, NOS). Int J Hematol 110:131-146 (2019) doi:10.1007/s12185-019-02681-3
* Chapuy B et al. Molecular subtypes of diffuse large B cell lymphoma are associated with distinct pathogenic mechanisms and outcomes. Nat Med 24:679-690 (2018) doi:10.1038/s41591-018-0016-8
* Pasqualucci L and Dalla-Favera R. Genetics of diffuse large B-cell lymphoma. Blood 131:2307-2319 (2018) doi:10.1182/blood-2017-11-764332
* Lohr JG et al. Discovery and prioritization of somatic mutations in diffuse large B-cell lymphoma (DLBCL) by whole-exome sequencing. Proc Natl Acad Sci U S A 109:3879-84 (2012) doi:10.1073/pnas.1121343109
* Coccaro N et al. Molecular Complexity of Diffuse Large B-Cell Lymphoma: Can It Be a Roadmap for Precision Medicine? Cancers (Basel) 12:185 (2020) doi:10.3390/cancers12010185
